MNXR202684: reaction in the MetaNetX namespace

Reaction: a 3-acyl-sn-glycerol (MNXM101806) + an acyl-CoA (MNXM729257) = a 1,3-diacyl-sn-glycerol (MNXM145554) + CoA (MNXM727276)
Not balanced or not checked.
Compounds:
- a 3-acyl-sn-glycerol (MNXM101806; chebi:64760), C4H7O4*, charge 0, SMILES [*]C(=O)OC[C@H](O)CO
- an acyl-CoA (MNXM729257; chebi:58342), C22H31N7O17P3S*, charge -4, SMILES [*]C(=O)SCCNC(=O)CCNC(=O)[C@H](O)C(C)(C)COP(=O)([O-])OP(=O)([O-])OC[C@H]1O[C@@H](N2C=NC3=C2N=CN=C3N)[C@H](O)[C@@H]1OP(=O)([O-])[O-]
- a 1,3-diacyl-sn-glycerol (MNXM145554; chebi:77272), C5H6O5*2, charge 0, SMILES [*]C(=O)OCC(O)COC([*])=O
- CoA (MNXM727276; chebi:57287), C21H32N7O16P3S, charge -4, SMILES CC(C)(COP(=O)([O-])OP(=O)([O-])OC[C@H]1O[C@@H](N2C=NC3=C2N=CN=C3N)[C@H](O)[C@@H]1OP(=O)([O-])[O-])[C@@H](O)C(=O)NCCC(=O)NCCS

The same reaction in each source database:
- Rhea 77555: a 3-acyl-sn-glycerol + an acyl-CoA = a 1,3-diacyl-sn-glycerol + CoA
